General flavonoid biosynthesis pathway leading to flavonols, anthocyanins, and PAs
Gene Expression and Metabolite Profiling of Developing Highbush Blueberry Fruit Indicates Transcriptional Regulation of Flavonoid Metabolism and Activation of Abscisic Acid Metabolism. Michael Zifkin, et al. Plant Physiol. 2012 Jan;158(1):200-224. PMC3252089, F1

General flavonoid biosynthesis pathway leading to flavonols, anthocyanins, and PAs. The most common flavonol aglycones and anthocyanins and basic PA linkage types are shown, along with key biosynthetic enzymes. OMT, Anthocyanin-O-methyltransferase.
